Complex: Protein farnesyltransferase complex
Species: Homo sapiens
Database: CORUM
Description: Protein farnesyltransferase is an enzyme responsible for posttranslational modification of proteins carrying a carboxy-terminal CaaX motif. Farnesylation allows substrates to interact with membranes and protein targets (PMID: 15837621).
Synonyms: FNTA-FNTB complex
Functions: protein farnesylation
Drugs: Using enzyme activity experiments, it was shown that lonafarnib (SCH 66336) inhibits the activity of the protein farnesyltransferase complex (PMID: 11687658). lonafarnib inhibits mTOR signaling and enforces sorafenib-induced apoptosis in melanoma cells (PMID: 20944654).
Cell line: in vitro
Purification: x-ray crystallography
Reference: PMID 11687658

Subunits (2):
- FNTA (farnesyltransferase, CAAX box, subunit alpha): Protein farnesyltransferase/geranylgeranyltransferase type-1 subunit alpha; 1 copies
- FNTB (farnesyltransferase, CAAX box, subunit beta): Protein farnesyltransferase subunit beta; 1 copies
